Pathway figure: The complex intracellular trafficking pathway of the Gap1 amino acid transceptor as influenced by the nitrogen supply
Paper: From transporter to transceptor: Signaling from transporters provokes re-evaluation of complex trafficking and regulatory controls. Johan Kriel, et al. Bioessays. 2011 Nov;33(11):870-879. PMC3258547, F1
Possible Homo sapiens genes, matched automatically to the figure's text: RASA1, CRTC1, CTLA4, HPRT1, TRIM47

Caption: The complex intracellular trafficking pathway of the Gap1 amino acid transceptor as influenced by the nitrogen supply. Newly synthesized Gap1 is transported through the secretory pathway from the endoplasmic reticulum (ER) to the trans-Golgi network (TGN), from where it can be sorted to either the plasma membrane under nitrogen-depleted conditions, or to the vacuole/lysosome for subsequent degradation under favorable conditions of nitrogen supply. Vacuolar sorting is mediated first by the Rsp5-Bul1/2 ubiquitin ligase complex, with cooperation from the GGA coat proteins functioning as ubiquitin-sorting receptors at the TGN. In the next step, ubiquitinated Gap1 is delivered to the multivesicular body (MVB), where the second sorting decision is made: the ubiquitinated permease may either become MVB cargo for delivery to the vacuole/lysosome, or may be rerouted to the plasma membrane. Recycling of Gap1 can occur directly from the MVB to the plasma membrane in a GSE complex (GTPase-containing complex for Gap1 sorting in the endosomes) assisted trafficking step, or indirectly via the TGN, which involves Lst4/7, the GSE complex, the protein kinase Npr1 and the α-arrestin Aly2. Aly1 is proposed to function independently of known recycling mediators. Elevated internal amino acid levels, especially glutamate and glutamine, block the MVB-to-TGN recycling of Gap1. Formation of inwardly budding MVB vesicles is regulated by sequential participation of the ESCRT protein complexes. Before Gap1 is endocytosed into the MVB, ubiquitin is removed by the deubiquitination enzyme, Doa4. Subsequently, direct fusion of the MVB with the vacuole/lysosome results in the delivery of Gap1-containing internal MVB vesicles to the vacuolar lumen for proteolytic degradation. The Npr1 protein kinase is required for stabilization of Gap1 at the plasma membrane, but its precise action mechanism has remained unclear. Transcription of the GAP1 gene is under nitrogen catabolite repression (NCR) control, i.e. the gene is expressed in the presence of poor or no nitrogen sources and it is repressed in the presence of good nitrogen sources. Under conditions of nitrogen depletion or inhibition of TORC1 by rapamycin, Gln3 and Gat1 localize to the nucleus where they bind to GATA sequences within the promoter of GAP1 to stimulate transcription. The information in this figure has been compiled from the following references, in which more detailed information on the different components involved or possibly involved in Gap1 trafficking can be found: [, ]–[].
